An enzyme

## Reaction
Hydrolysis of internal alpha-D-arabinofuranoside bonds in D-arabinans

Name of this enzyme: D-arabinan endo alpha-(1,5)-arabinofuranosidase
EC 3.2.1.226
Class: Hydrolases > Glycosylases > Glycosidases, i.e. enzymes that hydrolyse O- and S-glycosyl compounds
Systematic name: D-arabinan endo alpha-(1,5)-arabinofuranosidase (configuration-retaining)
Also called: endo-D-arabinanase (ambiguous); DgGH4185a; DgGH4185b; MyxoGH4185; PhageGH4185; Mab4185; EndoMA1; EndoMA2

## Comment
The enzyme hydrolyses alpha-(1->5)-D-arabinofuranoside bonds in D-arabinan core structure of lipoarabinomannan and arabinogalactan of mycobacterial cell wall. cf. EC 3.2.1.224, D-arabinan exo beta-(1,2)-arabinofuranosidase (non-reducing end) and EC 3.2.1.225, D-arabinan exo alpha-(1,3)/(1,5)-arabinofuranosidase (non-reducing end).

## Orthologs
D-arabinan endo alpha-(1,5)-arabinofuranosidase (endoMA, K27495)

## History
EC 3.2.1.226 created 2024

## References
Kotani S et al. Chemical structure of the antigenic determinants of cell wall polysaccharide of Mycobacterium tuberculosis strain H37Rv. Biken J 14:379-87 (1971) PMID:4113500
Al-Jourani O et al. Identification of D-arabinan-degrading enzymes in mycobacteria. Nat Commun 14:2233 (2023) PMID:37076525
Shimokawa M et al. Identification and characterization of endo-alpha-, exo-alpha-, and exo-beta-D-arabinofuranosidases degrading lipoarabinomannan and arabinogalactan of mycobacteria. Nat Commun 14:5803 (2023) PMID:37726269
